OptFlux repository model iYali4: ATPase
Organism: Yarrowia lipolytica CLIB122
2 reactions and 14 genes.

- H+_p+1 [cytoplasm] + H2O_H2O [cytoplasm] + ATP_C10H16N5O13P3 [cytoplasm] => phosphate_H3O4P [cytoplasm] + ADP_C10H15N5O10P2 [cytoplasm] + 2 H+_p+1 [Golgi]. V-ATPase, Golgi, encoded by (YALI0A11143g and YALI0E11355g and YALI0D00583g and YALI0E08617g and YALI0A09900g and YALI0F15631g and YALI0E16192g and YALI0F24475g and YALI0F16181g and YALI0E31471g and YALI0E27346g and YALI0E09933g) or (YALI0F31119g and YALI0F09405g).
- H+_p+1 [cytoplasm] + H2O_H2O [cytoplasm] + ATP_C10H16N5O13P3 [cytoplasm] => phosphate_H3O4P [cytoplasm] + ADP_C10H15N5O10P2 [cytoplasm] + 2 H+_p+1 [vacuole]. V-ATPase, vacuole, encoded by (YALI0A11143g and YALI0E11355g and YALI0D00583g and YALI0E08617g and YALI0A09900g and YALI0F15631g and YALI0E16192g and YALI0F24475g and YALI0F16181g and YALI0E31471g and YALI0E27346g and YALI0E09933g) or (YALI0F31119g and YALI0F09405g). Closed in the default model.